Pathways and novel targets of TRD
Beyond Monoamines-Novel Targets for Treatment-Resistant Depression: A Comprehensive Review. Christian Rosenblat, et al. Curr Neuropharmacol. 2015 Sep;13(5):636-655. PMC4761634, F1

Potential pathways and novel targets of TRD. (1) Inflammation increases levels of prostaglandins leading to increased cytokine levels and microglial activation leading to ROS and RNS formation which leads to neurotoxicity, decreased neuroplascticity, decreased BDNF levels and glutamate modulation. Cytokine production also leads to IDO activation, which in turn converts tryptophan to its catabolites and decreases serotonin (5-HT) levels. HPA axis activation also activates TDO, which has the same enzymatic effect of IDO. NSAIDS and O3PUFA can prevent the production of PGE2 thereby inhibiting this inflammatory-mood pathway. Similarly, infliximab can stop the pathway at the level of TNF-alpha. Minocycline can also prevent inflammation and oxidative stress. NAC can prevent oxidative stress and thus prevent the complications of ROS and RNS production. Metyrapone can prevent the production of cortisol thereby preventing TDO activation and decreasing the risk of insulin resistance. (2) Metabolic dysfunction can lead to insulin resistance and thus decreased transport of insulin across the blood brain barrier leading to decreased central levels of insulin and decreased neuronal trophic effects of insulin. GLP-1 or DPP-IV inhibitors or other insulin sensitizers such a TZDs (ex. Pioglitazone) can prevent this effect, thereby increasing the trophic effects of insulin and increasing the levels of intracellular glucose via insulin dependent uptake of glucose at Glut4 transporters. Intranasal insulin can also have this direct effect. (3) Glutamate is produced in the pre-synaptic neuron and reuptake occurs in the surrounding glia cell which converts glutamate to glutamine by glutamine synthetase and transports glutamine back to the pre-synaptic neuron where it is converted back to glutamate via the action of glutaminase. Increased synaptic glutamate levels and inhibition of NMDA by ketamine can lead to increased influx of sodium via AMPA and calcium via voltage gated calcium channels (VG CC) leading to PI3K and MAPK/ERK activation which activates mTOR, thus inhibiting 4E-BP, preventing the inhibition of BDNF production and ultimately leading to increase neuroplasticity and neurogenesis. AMPA may be directly activated by Org 26576 having a similar effect.

Possible Mus musculus genes, matched automatically to the figure's text: Il10, tor, Ebp
